OTUD5: innate immunity interactions
Curated in InnateDB. Organism: Homo sapiens.

- TRAF3 physically interacts with OTUD5 (physical interaction). coimmunoprecipitation, kidney cell line, PMID 17991829; anti tag coimmunoprecipitation, kidney cell line, PMID 17991829